Reaction: CTP + Riboflavin <-> CDP + Riboflavin-5-phosphate (SABIO-RK)

Methanocaldococcus jannaschii: CTP-dependent riboflavin kinase (EC 2.7.1.161).
  CTP + Riboflavin => Riboflavin-5-phosphate + CDP; rate law Michaelis-Menten; recombinant; pH 7.2, 70 °C; Km(Riboflavin) 0.000159 M, kcat/Km(Riboflavin) 2100 M^-1 s^-1, concentration(unknown compound) 0.02 mg/ml
Methanocaldococcus jannaschii: CTP-dependent riboflavin kinase (EC 2.7.1.161), ribK (Q60365). Source: Identification and characterization of an archaeon-specific riboflavin kinase (PMID 18245297).
  Riboflavin + CTP => CDP + Riboflavin-5-phosphate; rate law Michaelis-Menten; recombinant; pH 7.2, 70 °C; Km(CTP) 0.0018 M, kcat/Km(CTP) 190 M^-1 s^-1, concentration(Riboflavin) 0.00037 M, concentration(unknown compound) 0.02 mg/ml, Vmax 2.167e-05 mol s^-1 g^-1